Osteosarcoma with cell-cycle and fibroblast growth factor genomic alterations: case report of Molecular Tumor Board combination strategy resulting in long-term exceptional response
Osteosarcoma with cell-cycle and fibroblast growth factor genomic alterations: case report of Molecular Tumor Board combination strategy resulting in long-term exceptional response. Hanna E. Persha, et al. J Hematol Oncol. 2022;15:119. PMC9420268, F1

Chromosomal localization of the patient’s amplified genes CDK4, MDM2, FRS2, CCND2, FGF6 and FGF23 and FGF-FGFR signaling pathways cross talk with cell-cycle pathway. A Relevant (targeted) amplified genes are detected in chromosome 12, and their specific localization are demonstrated in the figure. MDM2 was also amplified and localizes to chromosome 12, but it was not considered druggable. B The binding of ligands to receptors triggers the conformational changes of FGFRs, leading to dimerization and activation of FGFRs. Activated FGFRs phosphorylate FRS2, and FRS2 binds to the SH2 domain-containing adaptor protein GRB2. GRB2 will subsequently bind to SHC, SOS and activates downstream the RAS-RAF-MEK-ERK pathway responsible for proliferation and survival. GRB2 also binds with another adaptor protein, GAB1, which has a YXXM motif responsible for the recruitment of p85, leading to activate the PI3K-AKT-mTOR pathway. The PI3K-AKT-mTOR pathway is responsible for proliferation, migration, angiogenesis, cap-dependent mRNA translation and inhibits apoptosis. Cyclin D1/D2/D3 is also activated by upstream RAS-MAPK and AKT-mTOR pathways. Cyclin D binds with CDK4/6 to promote RB phosphorylation, which depresses the E2F transcription factor to drive the expression of genes that promote cell cycle progression. The FGF-FGFR signaling pathway also activates downstream JAK-STAT and PLCγ-PKC pathways, both are responsible for various oncogenic phenotypes. Amplified genes from current case (FGF6, 23, FRS2, Cyclin D2, and CDK4) are showing in italic, and therapies (palbociclib and lenvatinib) are showing in the red boxes. FGF fibroblast growth factor, FGFR fibroblast growth factor receptor, FRS2 FGFR substrate 2, GAB1 GRB2 associated binding protein 1, GRB2 growth factor receptor-bound 2, SOS son of sevenless; PKC protein kinase C, PLCγ phospholipase C gamma, HSPG heparan sulfate proteoglycan

Text mining of the figure suggests these Homo sapiens genes: CDK4, FRS2, FGF23, FGF6, CCND2, GAB1, GRB2, MTOR, CDK6
